N-methylserotonin
Papilio xuthus, Comparative Toxicogenomics Database, MeSH C008494

Effects on cell and tissue processes:
- [N-methylserotonin results in increased positive regulation of neuronal signal transduction] which results in increased chemosensory behavior, in Chemoreceptor Cells (PMID 23325231)
- N-methylserotonin results in increased positive regulation of neuronal signal transduction, in Chemoreceptor Cells (PMID 23325231)
- [N-methylserotonin results in increased positive regulation of neuronal signal transduction] which results in increased positive regulation of oviposition, in Chemoreceptor Cells (PMID 23325231)
